Pathway figure: Metabolomic and transcriptomic signatures of prenatal excessive methionine support nature rather than nurture in schizophrenia pathogenesis
Paper: Metabolomic and transcriptomic signatures of prenatal excessive methionine support nature rather than nurture in schizophrenia pathogenesis. Siwei Chen, et al. Commun Biol. 2020;3:409. PMC7393105, F2

Caption: a Heatmap of metabolites significantly changed in the brains of MET newborn pups (P < 0.05). b Volcano plot of metabolites significantly changed in the brains of MET newborn pups (P < 0.05). c Venn diagram of differentially expressed metabolites showing the metabolite subfamilies. d Effect of prenatal MET on the one-carbon metabolism. Increased metabolites in green, and decreased metabolites in red. e Changes of metabolites related lipid synthesis/metabolism. Increased metabolites in green, and decreased metabolites in red. f Metaboanalyst pathway analysis of metabolites substantially changed in the newborn MET pups (Supplementary Table shows details of number of compounds, hits and p values). g–h changes of metabolites related to g purine metabolism, h carnitine synthesis and citric acid cycle. Increased metabolites in green, and decreased metabolites in red. i Volcano plot showing differentially expressed metabolites in brains from adult MET versus SAL mice. j Metaboanalyst pathway of metabolites substantially changed in the adult MET pups (Supplementary Table shows details of number of compounds, hits and p values).
